Pathways of mannose and glucose utilization established in R
Extension of the Substrate Utilization Range of Ralstonia eutropha Strain H16 by Metabolic Engineering To Include Mannose and Glucose  . Shanna Sichwart , et al. Appl Environ Microbiol. 2011 Feb;77(4):1325-1334. PMC3067221, F1

Pathways of mannose and glucose utilization established in R. eutropha strain H16. GLF, glucose-facilitated diffusion transporter; KDPG, Entner-Doudoroff pathway; MAK, mannofructokinase; PMI, phosphomannose isomerase, GLK, glucokinase; PGI, phosphoglucose isomerase.

Text mining of the figure suggests these Homo sapiens genes: MAP4K3, MAK, WDTC1
